Organism: Saccharomyces cerevisiae S288C
EC: 2.3.1.199
Location: Membrane; Multi-pass membrane protein
General function: Involved in fatty acid elongase activity
Specific function: Involved in synthesis of 1,3-beta-glucan. Could be a subunit of 1,3-beta-glucan synthase. Could be also a component of the membrane bound fatty acid elongation systems that produce the 26-carbon very long chain fatty acids that are precursors for ceramide and sphingolipids. Appears to be involved in the elongation of fatty acids up to 24 carbons. Appears to have the highest affinity for substrates with chain length less than 22 carbons

Metabolites
Coenzyme A; NADPH; NADP; malonyl-CoA; stearic acid; lignoceric acid; cerotic acid; hydron; water; Carbon dioxide

Gene Ontology
Component: intrinsic to membrane; integral to membrane; cell part; membrane part

References
PMID 9832547, PMID 1964349, PMID 1776366, PMID 1574125, PMID 7768822, PMID 9211877, PMID 11875433, PMID 14562106, PMID 16847258, PMID 17330950, PMID 17287358, PMID 17563356, PMID 18407956

Protein: Elongation of fatty acids protein 2 (FEN1, YCR034W, UniProt P25358); also called Protein GNS1, v-SNARE bypass mutant gene 2 protein